Inhibitor of differentiation (ID)
Organism: Homo sapiens
Source: NetPath pathway

Members (46):
- AKT1, ATF3, CDK2, ELK1, ELK3, ELK4, ELSPBP1, ETS2, FHL2, HES1, ID1, ID2, ID3, ID4, IFI16, MAP2K1, MAP2K2, MAPK1, MAPK14, MAPK3, MYF5, MYF6, MYOD1, MYOG, NFKB1, OLIG1, OLIG2, PAX2, PAX5, PAX8, PRKCA, PSMD4, RAF1, RB1, RBL1, RBL2, REL, RELA, SMAD3, SMURF2, SREBF1, TCF12, TCF3, TCF4, TCF7L2, USF2